EC 3.2.1.14: chitinase (BRENDA) (part 2 of 18)
Reaction: Random hydrolysis of N-acetyl-beta-D-glucosaminide (1->4)-beta-linkages in chitin and chitodextrins

Sakurada, M.; Morgavi, D.P.; Ushirone, N.; Komatani, K.; Tomita, Y.; Onodera, R. Purification and characteristics of membrane-bound chitinase of anaerobic ruminal fungus Piromyces communis OTS1 (1998), Curr. Microbiol., 37, 60-63.
Organisms: Piromyces communis
Substrates and products: chitin + H2O -> N,N-diacetylchitobiose + N-acetylglucosamine
Inhibitors (-): allosamidin; Hg2+; p-chloromercuribenzoate
Localisation: cell wall
Source tissue: mycelium
Molecular weight: 42400 Da (gel filtration)
pH optimum: 6
pH range: 5-8
Purification: 24fold

Wiwat, C.; Siwayaprahm, P.; Bhumiratana, A. Purification and characterization of chitinase from Bacillus circulans No.4.1 (1999), Curr. Microbiol., 39, 134-140.
Organisms: Niallia circulans
Substrates and products: 4-methylumbelliferyl-beta-D-N,N'-diacetylchitobioside + H2O -> 4-methylumbelliferone + N,N'-diacetylchitobiose; carboxymethyl-chitin + H2O -> ?; chitin + H2O -> N,N-diacetylchitobiose + N-acetylglucosamine (purified and colloidal chitin); glycol chitin + H2O -> N-acetylglucosamine + ?
Specific activity: 0.12 µmol/min/mg (carboxymethyl-chitin); 0.15 µmol/min/mg (purified chitin); 0.16 µmol/min/mg (colloidal chitin, 4-methylumbelliferyl-beta-D-N,N'-diacetylchitobioside); 0.24 µmol/min/mg (glycol chitin); 0.99 µmol/min/mg
Localisation: extracellular
Source tissue: culture filtrate
Subunits: x * 45000, SDS-PAGE
Molecular weight: 45000 Da (x * 45000, SDS-PAGE)
pH optimum: 8
pH range: 3-12
Temperature optimum: 40 °C
Purification: 5.21fold

Tsujibo, H.; Orikoshi, H.; Shiotani, K.; Hayashi, M.; Umeda, J.; Miyamoto, K.; Imada, C.; Okami, Y.; Inamori, Y. Characterization of a chitinase C from marine bacterium, Alteromonas sp. strain O-7, and its corresponding gene and domain structure (1998), Appl. Environ. Microbiol., 64, 472-478.
Organisms: Alteromonas sp., Alteromonas sp. O-7
Substrates and products: chitin + H2O -> N,N-diacetylchitobiose + N-acetylglucosamine (colloidal chitin; product: chitobiose, chitotriose and N-acetylglucosamine) [Alteromonas sp., Alteromonas sp. O-7]; chitohexaose + H2O -> chitobiose + chitotriose (product: chitobiose only) [Alteromonas sp., Alteromonas sp. O-7]; chitopentaose + H2O -> chitobiose + chitotriose (product: chitobiose only) [Alteromonas sp., Alteromonas sp. O-7]; chitotetraose + H2O -> N-acetylglucosamine + chitobiose + chitotriose (product: chitobiose only) [Alteromonas sp., Alteromonas sp. O-7]; ethylene glycol chitin + H2O -> ? [Alteromonas sp.]; N,N',N''-triacetylchitotriose + H2O -> N-acetylglucosamine + N,N'-diacetylchitobiose (product: chitobiose only) [Alteromonas sp., Alteromonas sp. O-7]
Subunits: x * 45000, SDS-PAGE [Alteromonas sp.]
Molecular weight: 45000 Da (x * 45000, SDS-PAGE) [Alteromonas sp.]
pH optimum: 8 [Alteromonas sp.]
Temperature optimum: 60 °C [Alteromonas sp.]

Watanabe, T.; Kanai, R.; Kawase, T.; Tanabe, T.; Mitsutomi, M.; Sakuda, S.; Miyashita, K. Family 19 chitinases of Streptomyces species: characterization and distribution (1999), Microbiology, 145, 3353-3363.
Organisms: Niallia circulans, Niallia circulans WL12, Streptomyces atrovirens, Streptomyces coelicolor, Streptomyces cyanocolor, Streptomyces eurythermus, Streptomyces griseus, Streptomyces griseus HUT6037, Streptomyces ipomoeae, Streptomyces lividans, Streptomyces plicatus, Streptomyces prasinopilosus, Streptomyces scabiei, Serratia marcescens, Streptomyces sp.
Protein: strains 2170 and QMB1466 [Serratia marcescens]; strains S15, S84, S100, S159 [Streptomyces sp.]
Substrates and products: chitin + H2O -> N,N-diacetylchitobiose + N-acetylglucosamine [Serratia marcescens, Niallia circulans, Streptomyces sp., Niallia circulans WL12]; chitin + H2O -> N,N-diacetylchitobiose + N-acetylglucosamine (colloidal and regenerated chitin, chitin from suqid and powdered prawn shell) [Streptomyces griseus, Streptomyces griseus HUT6037]; chitosan + H2O -> ? (chitosan with different degrees of deacetylation) [Serratia marcescens, Streptomyces griseus, Streptomyces sp., Streptomyces griseus HUT6037]; glycol chitin + H2O -> N-acetylglucosamine + ? [Niallia circulans, Streptomyces griseus, Niallia circulans WL12, Streptomyces griseus HUT6037]
Specific activity: 0.16 µmol/min/mg [Niallia circulans]; 0.16 µmol/min/mg (powdered prawn shell chitin) [Streptomyces griseus]; 0.19 µmol/min/mg (squid chitin) [Streptomyces griseus]; 0.2 µmol/min/mg (chitosan, 100% deacetylated chitin) [Streptomyces griseus]; 0.68 µmol/min/mg (chitosan, 90% deacetylated chitin) [Streptomyces griseus]; 1.84 µmol/min/mg (regenerated chitin) [Streptomyces griseus]; 8.06 µmol/min/mg (chitosan, 80% deacetylated chitin) [Streptomyces griseus]; 9.73 µmol/min/mg (chitosan, 70% deacetylated chitin) [Streptomyces griseus]; 24.5 µmol/min/mg (colloidal chitin) [Streptomyces griseus]; 255 µmol/min/mg (glycol chitin) [Streptomyces griseus]
Subunits: x * 32000, SDS-PAGE [Streptomyces griseus]
Molecular weight: 32000 Da (x * 32000, SDS-PAGE) [Streptomyces griseus]
pH range: 4-8.5 [Streptomyces griseus]
Temperature optimum: 55 °C [Streptomyces griseus]
Thermal stability: 55 °C [Streptomyces griseus]

Wang, X.; Ding, X.; Gopalakrishnan, B.; Morgan, T.D.; Johnson, L.; White, F.F.; Muthukrishnan, S.; Kramber, K.L. Characterization of a 46 kDa insect chitinase from transgenic tobacco (1996), Insect Biochem. Mol. Biol., 26, 1055-1064.
Organisms: Manduca sexta
Substrates and products: carboxymethylated-chitin-remazol brilliant violet + H2O -> ? (isoenzymes I and II)
Specific activity: isoenzyme I 6900000000 deltaA550/h/mol, isoenzyme II 29000000000 deltaA550/h/mol
Source tissue: leaf (from transgenic tobacco)
Subunits: x * 85000, isoenzyme II, SDS-PAGE
Molecular weight: 46000 Da (isoenzyme I, SDS-PAGE); 46100 Da (isoenzyme I, electrospray mass spectrometry); 85000 Da (x * 85000, isoenzyme II, SDS-PAGE)
pH optimum: 8 (isoenzyme I and II)
pH range: 5-10 (isoenzyme II); 5-8.5 (isoenzmye I)
Temperature optimum: 40 °C (isoenzymes I and II)
Cloning: expressed in tobacco
Purification: isoenzyme I, to more than 95% purity

Leah, R.; Tommerup, H.; Svendsen, I.; Mundy, J. Biochemical and molecular characterization of three barley seed proteins with antifungal properties (1991), J. Biol. Chem., 266, 1564-1573.
Organisms: Hordeum vulgare
Substrates and products: N,N'-diacetylchitobiose + H2O -> ?
Specific activity: 22 mg diacetylchitobiose/min/mg protein
Source tissue: seed (seed flour)
Molecular weight: 25400 Da

Sakai, K.; Yokota, A.; Kurokawa, H.; Wakayama, M.; Moriguchi, M. Purification and characterization of three thermostable endochitinases of a noble Bacillus strain, MH-1, isolated from chitin-containing compost (1998), Appl. Environ. Microbiol., 64, 3397-3402.
Organisms: Bacillus sp. (in: Bacteria), Bacillus sp. (in: Bacteria) MH-1
Substrates and products: chitin + H2O -> N,N-diacetylchitobiose + N-acetylglucosamine (colloidal chitin; product: chitobiose and chitotriose main products) [Bacillus sp. (in: Bacteria), Bacillus sp. (in: Bacteria) MH-1]; chitohexaose + H2O -> chitobiose + chitotriose [Bacillus sp. (in: Bacteria), Bacillus sp. (in: Bacteria) MH-1]; chitopentaose + H2O -> chitobiose + chitotriose [Bacillus sp. (in: Bacteria), Bacillus sp. (in: Bacteria) MH-1]; chitotetraose + H2O -> N-acetylglucosamine + chitobiose + chitotriose [Bacillus sp. (in: Bacteria), Bacillus sp. (in: Bacteria) MH-1]; N,N',N''-triacetylchitotriose + H2O -> N-acetylglucosamine + N,N'-diacetylchitobiose [Bacillus sp. (in: Bacteria), Bacillus sp. (in: Bacteria) MH-1]; p-nitrophenyl-beta-D-N,N'-diacetylchitobiose + H2O -> N,N'-diacetylchitobiose + p-nitrophenol [Bacillus sp. (in: Bacteria)]
Metals and ions: Ca2+ (all isoenzymes stimulated by Ca2+) [Bacillus sp. (in: Bacteria)]; Mg2+ (all isoenzymes stimulated by Mg2+) [Bacillus sp. (in: Bacteria)]
Inhibitors (-): Ag+ [Bacillus sp. (in: Bacteria)]; diacetylchitobiose [Bacillus sp. (in: Bacteria)]; Hg2+ [Bacillus sp. (in: Bacteria)]
Specific activity: 0.472 µmol/min/mg (isoenzyme II) [Bacillus sp. (in: Bacteria)]; 0.547 µmol/min/mg (isoenzyme I) [Bacillus sp. (in: Bacteria)]; 0.641 µmol/min/mg (isoenzyme III) [Bacillus sp. (in: Bacteria)]
Localisation: extracellular [Bacillus sp. (in: Bacteria)]
Source tissue: culture filtrate [Bacillus sp. (in: Bacteria)]
Molecular weight: 22000 Da (isoenzyme III, gel filtration) [Bacillus sp. (in: Bacteria)]; 44000 Da (isoenzyme II, gel filtration) [Bacillus sp. (in: Bacteria)]; 53000 Da (isoenzyme III, SDS-PAGE) [Bacillus sp. (in: Bacteria)]; 62000 Da (isoenzyme II, SDS-PAGE) [Bacillus sp. (in: Bacteria)]; 68000 Da (isoenzyme I, gel filtration) [Bacillus sp. (in: Bacteria)]; 71000 Da (isoenzyme I, SDS-PAGE) [Bacillus sp. (in: Bacteria)]
pH optimum: 5 (isoenzyme II) [Bacillus sp. (in: Bacteria)]; 5.5 (isoenzyme III) [Bacillus sp. (in: Bacteria)]; 6.5 (isoenzyme I) [Bacillus sp. (in: Bacteria)]
pH range: 4-9 (isoenzyme III) [Bacillus sp. (in: Bacteria)]; 4.5-9 (isoenzyme II) [Bacillus sp. (in: Bacteria)]; 6-9 (isoenzyme I) [Bacillus sp. (in: Bacteria)]
Temperature optimum: 65 °C (isoenzyme II) [Bacillus sp. (in: Bacteria)]; 75 °C (isoenzyme I and II) [Bacillus sp. (in: Bacteria)]
Thermal stability: 80 °C (isoenzyme II, completely inactivated) [Bacillus sp. (in: Bacteria)]; 85 °C (isoenzyme III, completely inactivated) [Bacillus sp. (in: Bacteria)]; 90 °C (isoenzyme I, completely inactivated) [Bacillus sp. (in: Bacteria)]
Purification: isoenzyme I, 20fold, isoenzyme II 18fold, isoenzyme II 24fold [Bacillus sp. (in: Bacteria)]

Chang, C.T.; Hsueh, Y.L.; Sung, H.Y. Purification and properties of chitinase from cabbage stems with roots (1996), Biochem. Mol. Biol. Int., 40, 417-425.
Organisms: Brassica oleracea
Substrates and products: chitin + H2O -> N,N-diacetylchitobiose + N-acetylglucosamine (crab chitin); ethylene glycol chitin + H2O -> ?
Inhibitors (-): 1,2-Cyclohexanedione; Ag+; Fe2+; Hg2+; N-acylimidazole; N-bromosuccinimide
Source tissue: root (with stem); stem (with roots)
Molecular weight: 41000 Da (gel filtration and SDS-PAGE)
pH optimum: 6
Temperature optimum: 60 °C
pH stability: 5-7
Thermal stability: 60 °C (stable below 60°C)
Purification: 63fold

Tsujibo, H.; Yoshida, Y.; Miyamoto, K.; Imada, C.; Okami, Y.; Inamori, Y. Purification, properties, and partial amino acid sequence of chitinase from a marine Alteromonas sp. strain O-7 (1992), Can. J. Microbiol., 38, 891-897.
Organisms: Alteromonas sp., Alteromonas sp. O-7
Substrates and products: chitohexaose + H2O -> chitobiose + chitotriose (product: chitobiose only) [Alteromonas sp., Alteromonas sp. O-7]; chitopentaose + H2O -> chitobiose + chitotriose (product: chitobiose only) [Alteromonas sp., Alteromonas sp. O-7]; chitotetraose + H2O -> N-acetylglucosamine + chitobiose + chitotriose (product: chitobiose only) [Alteromonas sp., Alteromonas sp. O-7]; N,N',N''-triacetylchitotriose + H2O -> N-acetylglucosamine + N,N'-diacetylchitobiose (product: chitobiose only) [Alteromonas sp., Alteromonas sp. O-7]
Metals and ions: Ca2+ (activate enzyme) [Alteromonas sp.]; K+ (activates enzyme) [Alteromonas sp.]; Mg2+ (activates enzyme significantly) [Alteromonas sp.]; Mn2+ (slightly stimulates activity) [Alteromonas sp.]; Na+ (activates enzyme) [Alteromonas sp.]
Inhibitors (-): 2-Hydroxy-5-nitrobenzyl bromide [Alteromonas sp.]; Fe2+ [Alteromonas sp.]; Fe3+ [Alteromonas sp.]; N-bromosuccinimide [Alteromonas sp.]; Zn2+ [Alteromonas sp.]
Specific activity: 4.5 µmol/min/mg [Alteromonas sp.]
Localisation: extracellular [Alteromonas sp.]
Source tissue: culture filtrate [Alteromonas sp.]
Subunits: x * 70000, SDS-PAGE [Alteromonas sp.]
Molecular weight: 70000 Da (x * 70000, SDS-PAGE) [Alteromonas sp.]
pH optimum: 8 [Alteromonas sp.]
pH range: 5-10 [Alteromonas sp.]
Temperature optimum: 50 °C [Alteromonas sp.]
Thermal stability: 60 °C (inactivated at 60°C) [Alteromonas sp.]
Purification: 4.5fold [Alteromonas sp.]

Vinetz, M.; Kaslow, D.C. Plasmodium gallinaceum: Use of antisera to degenerate synthetic peptides derived from the active site of protozoal chitinases to characterize an dokinete-specific chitinase (1998), Exp. Parasitol., 90, 199-202.
Organisms: Plasmodium gallinaceum
Substrates and products: 4-methylumbelliferyl-N,N'N''-triacetyl-beta-chitotrioside + H2O -> ? + 4-methylumbelliferone
Subunits: x * 50000, SDS-PAGE
Molecular weight: 50000 Da (x * 50000, SDS-PAGE)

De Siqueira Pinto, A.; Barreto, C.C.; Schrank, A.; Ulhoa, C.J.; Henning Vainstein, M. Purification and characterization of an extracellular chitinase from the entomopathogen Metarhizium anisopliae (1997), Can. J. Microbiol., 43, 322-327.
Organisms: Metarhizium anisopliae
Substrates and products: chitin + H2O -> N,N-diacetylchitobiose + N-acetylglucosamine (swollen chitin); chitobiose + H2O -> 2 D-glucosamine; chitotetraose + H2O -> N-acetylglucosamine + chitobiose + chitotriose (product: N-acetylglucosamine only); N,N',N''-triacetylchitotriose + H2O -> N-acetylglucosamine + N,N'-diacetylchitobiose (product: N-acetylglucosamine only); p-nitrophenyl beta-D-N',N'',N'''-triacetylchitotriose + H2O -> ?; p-nitrophenyl N-acetyl-beta-D-glucosaminide + H2O -> ?; p-nitrophenyl-beta-D-N,N'-diacetylchitobiose + H2O -> p-nitrophenol + N,N'-diacetylchitobiose; p-nitrophenyl-beta-D-N,N'-diacetylchitobiose + H2O -> N,N'-diacetylchitobiose + p-nitrophenol
KM: 0.537 mM for p-nitrophenyl beta-D-N,N'-diacetylchitobiose
Specific activity: 0.5 µmol/min/mg (p-nitrophenyl beta-D-N',N'',N'''-triacetylchitotriose); 1.16 µmol/min/mg (p-nitrophenyl beta-D-N,N'-diacetylchitobiose); 3.2 µmol/min/mg (swollen chitin); 3.6 µmol/min/mg (p-nitrophenyl N-acetyl-beat-D-glucosaminide); 6.74 µmol/min/mg (chitobiose); 8.57 µmol/min/mg (chitotriose); 10.48 µmol/min/mg (chitotetraose); 146 µmol/min/mg
Localisation: extracellular
Source tissue: culture filtrate
Molecular weight: 30000 Da (SDS-PAGE); 32400 Da (gel filtration)
pH optimum: 4.5-5
Temperature optimum: 40-45 °C
Purification: 2.5fold

Mathivanan, N.; Kabilan, V.; Murugesan, K. Purification, characterization, and antifungal activity of chitinase from Fusarium chlamydosporum, a mycoparasite to groundnut rust, Puccinia arachidis (1998), Can. J. Microbiol., 44, 646-651.
Organisms: Fusarium chlamydosporum
Inhibitors (-): Fe3+; Hg2+; ZnSO4
Specific activity: 200 µmol/min/mg
Localisation: extracellular
Source tissue: culture filtrate
Subunits: x * 40000, SDS-PAGE
Molecular weight: 40000 Da (x * 40000, SDS-PAGE)
pH optimum: 5
pH range: 4-6
Purification: 8.8fold

Lee, K.O.; Kin, M.G.; Jang, H.H.; Lee, Y.J.; Kim, S.C.; Lee, S.Y. Biochemical properties of a chitin-binding class III chitinase in pumpkin leaves (1999), J. Biochem. Mol. Biol., 32, 541-546.
Organisms: Cucurbita maxima
Protein: pumpkin
Substrates and products: chitin + H2O -> N,N-diacetylchitobiose + N-acetylglucosamine (swollen chitin; product: chitobiose main product, chitotetraose and chitotriose also)
Source tissue: leaf
Subunits: x * 29000, SDS-PAGE
Molecular weight: 29000 Da (x * 29000, SDS-PAGE)
pH optimum: 6
pH range: 4-7
Temperature optimum: 50 °C
Temperature range: 10-70 °C (more than 75% of original activity between 10 and 70°C)
Purification: homogeneity

Kirsch, C.; Hahlbrock, K.; Kombrink, E. Purification and characterization of extracellular, acidic chitinase isoenzymes from elicitor-stimulated parsley cells (1993), Eur. J. Biochem., 213, 419-425.
Organisms: Petroselinum crispum
Protein: parsley, treated with fungal elicitor
Substrates and products: chitin + H2O -> N,N-diacetylchitobiose + N-acetylglucosamine ([acetyl-3H]chitin; product: isoenzymes A and B chitotetraose and chitotriose main products, also chitobiose and higher chitooligomers, isoenzymes C1-C4 main product chitobiose, also N-acetylglucosamine and some chitotriose)
Specific activity: 0.0047-0.01 µmol/min/mg (isoenzymes C2 and B, other isoenzymes in between)
Localisation: extracellular
Source tissue: culture filtrate
Post-translational modification: glycoprotein (isoenzymes C1, C2, C4, isoenzymes C3 and C4 contain xylose complexes)
Subunits: x * 35100, isoenzyme C2, SDS-PAGE, x * 36800, isoenzyme C4, SDS-PAGE, x * 37000, isoenzyme C1, SDS-PAGE, x * 38200, isoenzyme C3, SDS-PAGE, x * 30400, isoenzyme A, SDS-PAGE, x * 32700, isoenzyme B, SDS-PAGE
Molecular weight: 30400 Da (x * 35100, isoenzyme C2, SDS-PAGE, x * 36800, isoenzyme C4, SDS-PAGE, x * 37000, isoenzyme C1, SDS-PAGE, x * 38200, isoenzyme C3, SDS-PAGE, x * 30400, isoenzyme A, SDS-PAGE, x * 32700, isoenzyme B, SDS-PAGE); 32700 Da (x * 35100, isoenzyme C2, SDS-PAGE, x * 36800, isoenzyme C4, SDS-PAGE, x * 37000, isoenzyme C1, SDS-PAGE, x * 38200, isoenzyme C3, SDS-PAGE, x * 30400, isoenzyme A, SDS-PAGE, x * 32700, isoenzyme B, SDS-PAGE); 35100 Da (x * 35100, isoenzyme C2, SDS-PAGE, x * 36800, isoenzyme C4, SDS-PAGE, x * 37000, isoenzyme C1, SDS-PAGE, x * 38200, isoenzyme C3, SDS-PAGE, x * 30400, isoenzyme A, SDS-PAGE, x * 32700, isoenzyme B, SDS-PAGE); 36800 Da (x * 35100, isoenzyme C2, SDS-PAGE, x * 36800, isoenzyme C4, SDS-PAGE, x * 37000, isoenzyme C1, SDS-PAGE, x * 38200, isoenzyme C3, SDS-PAGE, x * 30400, isoenzyme A, SDS-PAGE, x * 32700, isoenzyme B, SDS-PAGE); 37000 Da (x * 35100, isoenzyme C2, SDS-PAGE, x * 36800, isoenzyme C4, SDS-PAGE, x * 37000, isoenzyme C1, SDS-PAGE, x * 38200, isoenzyme C3, SDS-PAGE, x * 30400, isoenzyme A, SDS-PAGE, x * 32700, isoenzyme B, SDS-PAGE); 38200 Da (x * 35100, isoenzyme C2, SDS-PAGE, x * 36800, isoenzyme C4, SDS-PAGE, x * 37000, isoenzyme C1, SDS-PAGE, x * 38200, isoenzyme C3, SDS-PAGE, x * 30400, isoenzyme A, SDS-PAGE, x * 32700, isoenzyme B, SDS-PAGE)
pH optimum: 4 (isoenzyme A); 5 (isoenzyme B); 6 (isoenzyme C2); 6.5 (isoenzymes C1, C3); 7 (isoenzyme C4)
pH range: 9 (50% of activity isoenzymes C1-C4)
Purification: all six isoenzymes

Renkema, G.H.; Boot, R.G.; Muijsers, A.O.; Donker-Koopman, W.E.; Aerts, J.M.F.G. Purification and characterization of human chitotriosidase, a novel member of the chitinase family of proteins (1995), J. Biol. Chem., 270, 2198-2202.
Organisms: Homo sapiens
Substrates and products: 4-methylumbelliferyl-beta-D-N,N'-diacetylchitobioside + H2O -> 4-methylumbelliferone + N,N'-diacetylchitobiose; 4-methylumbelliferyl-N,N'N''-triacetyl-beta-chitotrioside + H2O -> ? + 4-methylumbelliferone; chitin azure + H2O -> ?; p-nitrophenyl beta-D-N',N'',N'''-triacetylchitotriose + H2O -> ?; p-nitrophenyl-beta-D-N,N'-diacetylchitobiose + H2O -> N,N'-diacetylchitobiose + p-nitrophenol
Specific activity: 104.6 µmol/min/mg (39 kDa form)
Source tissue: spleen (from a type I Gaucher patient)
Subunits: x * 39000, SDS-PAGE, x * 50000, SDS-PAGE
Molecular weight: 39000 Da (x * 39000, SDS-PAGE, x * 50000, SDS-PAGE); 50000 Da (x * 39000, SDS-PAGE, x * 50000, SDS-PAGE)
Purification: 3630fold, 39 kDa form
Names used: chitotriosidase

Krishnan, A.; Nair, P.N.; Jones, D. Isolation, cloning, and characterization of new chitinase stored in active form in chintin-lined venom reservoir (1994), J. Biol. Chem., 269, 20971-20976.
Organisms: Chelonus sp.
Protein: near curvimaculatus, endoparasitic wasp
Substrates and products: p-nitrophenyl beta-D-N',N'',N'''-triacetylchitotriose + H2O -> ?
Source tissue: venom gland
Subunits: x * 52000, SDS-PAGE
Molecular weight: 52000 Da (x * 52000, SDS-PAGE)

Bhushan, B.; Hoondal, G.S. Isolation, purification and properties of a thermostable chitinase from an alkalphilic Bacillus sp. BG-11 (1998), Biotechnol. Lett., 20, 157-159.
Organisms: Bacillus sp. (in: Bacteria), Bacillus sp. (in: Bacteria) BG-11
Protein: BG-11 [Bacillus sp. (in: Bacteria), Bacillus sp. (in: Bacteria) BG-11]
Substrates and products: chitin + H2O -> N,N-diacetylchitobiose + N-acetylglucosamine (swollen chitin; product: N-acetylglucosamine only) [Bacillus sp. (in: Bacteria), Bacillus sp. (in: Bacteria) BG-11]
Metals and ions: Ca2+ (stimulating agent) [Bacillus sp. (in: Bacteria)]; Ni2+ (stimulating agent) [Bacillus sp. (in: Bacteria)]
Activators (+): SDS [Bacillus sp. (in: Bacteria)]; sodium deoxycholate [Bacillus sp. (in: Bacteria)]; sodium taurocholate [Bacillus sp. (in: Bacteria)]; Triton X-100 [Bacillus sp. (in: Bacteria)]
Inhibitors (-): 2-mercaptoethanol [Bacillus sp. (in: Bacteria)]; Ag+ [Bacillus sp. (in: Bacteria)]; AsO2- [Bacillus sp. (in: Bacteria)]; Cd2+ [Bacillus sp. (in: Bacteria)]; Co2+ [Bacillus sp. (in: Bacteria)]; dithiothreitol [Bacillus sp. (in: Bacteria)]; EDTA [Bacillus sp. (in: Bacteria)]; glutathione [Bacillus sp. (in: Bacteria)]; Hg2+ [Bacillus sp. (in: Bacteria)]; iodoacetamide [Bacillus sp. (in: Bacteria)]; iodoacetic acid [Bacillus sp. (in: Bacteria)]; NaCl (50% inhibition at 7% NaCl) [Bacillus sp. (in: Bacteria)]; phenylmethanesulfonylflouride [Bacillus sp. (in: Bacteria)]; Sr2+ [Bacillus sp. (in: Bacteria)]
KM: 54.29 mM for chitin (in N-acetylglucasmine equivalents) [Bacillus sp. (in: Bacteria)]
Specific activity: 126.7 µmol/min/mg (swollen chitin) [Bacillus sp. (in: Bacteria)]
Localisation: extracellular [Bacillus sp. (in: Bacteria)]
Source tissue: culture filtrate [Bacillus sp. (in: Bacteria)]
pH optimum: 7.5-9 [Bacillus sp. (in: Bacteria)]
Temperature optimum: 45-55 °C [Bacillus sp. (in: Bacteria)]
pH stability: 6-9 (two hours at 50°C) [Bacillus sp. (in: Bacteria)]
Thermal stability: 50 °C (two hours at pH 6-9) [Bacillus sp. (in: Bacteria)]; 60 °C (50% activity remains after 90 min) [Bacillus sp. (in: Bacteria)]; 70 °C (50% activity remains after 30 min) [Bacillus sp. (in: Bacteria)]; 80 °C (50% activity remains after 20 min) [Bacillus sp. (in: Bacteria)]
Storage: 4°C, 60 days stable [Bacillus sp. (in: Bacteria)]
Purification: 16.5fold [Bacillus sp. (in: Bacteria)]

Mahadevan, B.; Crawford, D.L. Properties of the chitinase of the antifungal biocontrol agent Strptomyces lydicus WYEC108 (1997), Enzyme Microb. Technol., 20, 489-493.
Organisms: Streptomyces lydicus, Streptomyces lydicus WYEC108
Protein: WYEC108 [Streptomyces lydicus, Streptomyces lydicus WYEC108]
Substrates and products: cell wall + H2O -> chitin oligosaccharides (fungal, Phytium and Rhizoctonia solani; product: N-acetylglucosamine only) [Streptomyces lydicus, Streptomyces lydicus WYEC108]; chitin + H2O -> N,N-diacetylchitobiose + N-acetylglucosamine (colloidal chitin; product: N-acetylglucosamine only) [Streptomyces lydicus, Streptomyces lydicus WYEC108]; p-nitrophenyl-beta-D-N,N'-diacetylchitobiose + H2O -> N,N'-diacetylchitobiose + p-nitrophenol [Streptomyces lydicus, Streptomyces lydicus WYEC108]
Localisation: extracellular [Streptomyces lydicus]
Source tissue: culture filtrate [Streptomyces lydicus]
Subunits: x * 32000 + x * 37000, SDS-PAGE [Streptomyces lydicus]
Molecular weight: 32000 Da (x * 32000 + x * 37000, SDS-PAGE) [Streptomyces lydicus]; 37000 Da (x * 32000 + x * 37000, SDS-PAGE) [Streptomyces lydicus]
Storage: 4°C, purified enzyme, more than six months, no loss of activity [Streptomyces lydicus]

Sakurada, M.; Morgavi, D.P.; Komatani, K.; Tomita, Y.; Onodera, R. Purification and characteristics of an autolytic chitinase of Piromyces communis OTS1 from culture medium (1997), Curr. Microbiol., 35, 48-51.
Organisms: Piromyces communis, Piromyces communis OTS1
Protein: OTS1 [Piromyces communis, Piromyces communis OTS1]
Substrates and products: 4-methylumbelliferyl-N,N'N''-triacetyl-beta-chitotrioside + H2O -> ? + 4-methylumbelliferone [Piromyces communis, Piromyces communis OTS1]; cell wall + H2O -> chitin oligosaccharides (fungal cell wall) [Piromyces communis, Piromyces communis OTS1]; chitin + H2O -> N,N-diacetylchitobiose + N-acetylglucosamine (colloidal chitin: trace amounts of product, regenerated chitin: slowly, powdered chitin: rapidly) [Piromyces communis, Piromyces communis OTS1]; glycol chitin + H2O -> N-acetylglucosamine + ? (slowly) [Piromyces communis, Piromyces communis OTS1]
Inhibitors (-): allosamidin [Piromyces communis]; EDTA [Piromyces communis]; Hg2+ [Piromyces communis]; phenylmethanesulfonylflouride [Piromyces communis]; SDS [Piromyces communis]
Specific activity: 1004.33 pkat/mg [Piromyces communis]
Localisation: extracellular [Piromyces communis]
Source tissue: culture filtrate [Piromyces communis]
Subunits: x * 44900, SDS-PAGE [Piromyces communis]
Molecular weight: 44900 Da (x * 44900, SDS-PAGE) [Piromyces communis]
pH range: 5-8 [Piromyces communis]
Temperature range: 40-60 °C (50% of activity remains between 40 and 60°C) [Piromyces communis]
pH stability: 6-8 [Piromyces communis]
Thermal stability: 40 °C [Piromyces communis]; 70 °C (enzyme inactivated at 70°C) [Piromyces communis]
Purification: 24.06fold [Piromyces communis]

Andersen, M.D.; Jensen, A.; Robertus, J.D.; Leah, R.; Skriver, K. Heterologous expression and characterization of wild-type and mutant forms of a 26 kDa endochitinase from barley (Hordeum vulgare L.) (1997), Biochem. J., 322, 815-822.
Organisms: Hordeum vulgare
Substrates and products: carboxymethylated-chitin-remazol brilliant violet + H2O -> ?
Variants: E67Q (undetectable enzyme activity); E89Q (0.25% of wild-type activity remains); N124A (0.82% of wild-type activity remains); Q118A (76% of wild-type activity remains); Y123A (15% of wild-type activity remains)
Subunits: x * 26000, SDS-PAGE
Molecular weight: 26000 Da (x * 26000, SDS-PAGE)
pH optimum: 6.2
Purification: recombinant endochitinase to homogeneity, 92fold

Kim, M.G.; Lee, K.O.; Cheong, N.E.; Choi, Y.O.; Hoeng, J.H.; Cho, M.J.; Kim, S.C.; Lee, S.Y. Molecular cloning and characterization of a class III chitinase in pumpkin leaves, which strongly binds to regenerated chitin affinity gel (1999), Plant Sci., 147, 157-163.
Organisms: Cucurbita maxima
Protein: pumpkin
Substrates and products: glycol chitin + H2O -> N-acetylglucosamine + ?
Source tissue: leaf
Subunits: x * 29000, SDS-PAGE
Molecular weight: 29000 Da (x * 29000, SDS-PAGE)
Purification: homogeneity

Koga, D.; Sasaki, Y.; Uchiumi, Y.; Hirai, N.; Arakane, Y.; Nagamatsu, Y. Purification and characterization of Bombyx mori chitinases (1997), Insect Biochem. Mol. Biol., 27, 757-767.
Organisms: Bombyx mori
Substrates and products: chitohexaose + H2O -> chitobiose + chitotriose (product: and chitotetraose); chitopentaose + H2O -> chitobiose + chitotriose; chitotetraose + H2O -> N-acetylglucosamine + chitobiose + chitotriose (product: chitobiose only); glycol chitin + H2O -> N-acetylglucosamine + ?; N,N',N''-triacetylchitotriose + H2O -> N-acetylglucosamine + N,N'-diacetylchitobiose
Inhibitors (-): chitopentaose; CuSO4 (isoenzyme 1); HgCl2 (both isoenzymes); tetraacetylchitotetraose
KM: isoenzyme 1 glycol chitin 0.134 mg/ml, isoenzyme 2 glycol chitin 0.023 mg/ml
kcat: 0.059 s-1 for glycol chitin (isoenzyme 2); 0.084 s-1 for glycol chitin (isoenzyme 1)
Source tissue: larva (fifth-instar larvae integument)
Post-translational modification: glycoprotein (65 and 88 kDa isoenzymes)
Subunits: x * 65000, SDS-PAGE, isoenzyme 1, x * 88000, SDS-PAGE, isoenzyme 2
Molecular weight: 65000 Da (x * 65000, SDS-PAGE, isoenzyme 1, x * 88000, SDS-PAGE, isoenzyme 2); 88000 Da (x * 65000, SDS-PAGE, isoenzyme 1, x * 88000, SDS-PAGE, isoenzyme 2)
pH optimum: 5.5 (N-acetylchitopentaose, isoenzyme 1); 6.5 (N-acetylchitopentaose, isoenzyme 2)
pH range: 4-10 (both isoenzymes)
Temperature optimum: 60 °C (both isoenzymes)
pH stability: 5-11 (isoenzyme 1); 6-12 (isoenzyme 2)
Thermal stability: 30 °C (stable below 30°C, isoenzyme 1); 40 °C (stable below 40°C)
Purification: isoenzyme 1, 558fold to homogeneity, isoenzyme 2, 262fold to homogeneity

Kono, M.; Matsui, T.; Shimizu, C.; Koga, D. Purifications and some properties of chitinase form the liver of a prowan, Penaeus japonicus (1990), Agric. Biol. Chem., 54, 2145-2147.
Organisms: Penaeus japonicus
Substrates and products: chitin + H2O -> N,N-diacetylchitobiose + N-acetylglucosamine (colloidal chitin); chitopentaose + H2O -> chitobiose + chitotriose
Inhibitors (-): HgCl2; Zn2+
Specific activity: 11.7 mg/h*mg
Source tissue: liver
Subunits: x * 37000, SDS-PAGE
Molecular weight: 37000 Da (x * 37000, SDS-PAGE)
pH optimum: 6.7 (colloidal chitin and chitopentaose)
Temperature optimum: 50 °C
pH stability: 5-8 (stable for 10 min at 15°C); 9-11 (80% activity remains)
Thermal stability: 70 °C (stable for 10 min)
Purification: 61.3fold to homogeneity

De la Cruz, J.; Hidalgo-Gallego, A.; Lora, J.M.; Benitez, T.; Pintor-Toro, J.A.; Llobell, A. Isolation and characterization of three chitinases from Trichoderma harzianum (1992), Eur. J. Biochem., 206, 859-867.
Organisms: Trichoderma harzianum, Trichoderma harzianum CECT 2413
Protein: CECT 2413 [Trichoderma harzianum, Trichoderma harzianum CECT 2413]
Substrates and products: 4-methylumbelliferyl-beta-D-N,N'-diacetylchitobioside + H2O -> 4-methylumbelliferone + N,N'-diacetylchitobiose (chit37 and chit42) [Trichoderma harzianum]; cell wall + H2O -> chitin oligosaccharides (chit42, cell wall from Botrytis cinerea) [Trichoderma harzianum]; chitin + H2O -> N,N-diacetylchitobiose + N-acetylglucosamine (colloidal chitin; product: chit37 and chit42 main product chitobiose, some N-acetylglucosamine and chitotriose also, chit33 main product chitotetraose, chitobiose, chitotetraose, n-acetylglucosamine also present) [Trichoderma harzianum, Trichoderma harzianum CECT 2413]; chitopentaose + H2O -> chitobiose + chitotriose (product: main product chitobiose, small amounts of chitotriose and N-acetylglucosamine also) [Trichoderma harzianum, Trichoderma harzianum CECT 2413]; glycol chitin + H2O -> N-acetylglucosamine + ? [Trichoderma harzianum, Trichoderma harzianum CECT 2413]; glycol chitosan + H2O -> ? (chit37 and chit42) [Trichoderma harzianum, Trichoderma harzianum CECT 2413]; N,N',N''-triacetylchitotriose + H2O -> N-acetylglucosamine + N,N'-diacetylchitobiose [Trichoderma harzianum, Trichoderma harzianum CECT 2413]; p-nitrophenyl-beta-D-N,N'-diacetylchitobiose + H2O -> p-nitrophenol + N,N'-diacetylchitobiose [Trichoderma harzianum]; p-nitrophenyl-beta-D-N,N'-diacetylchitobiose + H2O -> N,N'-diacetylchitobiose + p-nitrophenol (chit37 and chit42) [Trichoderma harzianum]
KM: colloidal chitin, chit33 0.3 mg/ml, chit37 0.5 mg/ml, chit42 1 mg/ml [Trichoderma harzianum]; 0.7 mM for p-nitrophenyl beta-D-N,N'-diacetylchitobiose (chit37) [Trichoderma harzianum]; 0.85 mM for p-nitrophenyl beta-D-N,N'-diacetylchitobiose (chit42) [Trichoderma harzianum]
Specific activity: 1.1 µmol/min/mg (chit33) [Trichoderma harzianum]; 2.78 µmol/min/mg (chit37) [Trichoderma harzianum]; 6.54 µmol/min/mg (chit42) [Trichoderma harzianum]
Localisation: extracellular [Trichoderma harzianum]
Source tissue: culture filtrate [Trichoderma harzianum]
Molecular weight: 33000 Da (chit33, gel filtration and SDS-PAGE) [Trichoderma harzianum]; 37000 Da (chit37, gel filtration and SDS-PAGE) [Trichoderma harzianum]; 42000 Da (chit42, gel filtration and SDS-PAGE) [Trichoderma harzianum]
Temperature optimum: 40-45 °C (chit42) [Trichoderma harzianum]; 45-50 °C (chit33 and chit37) [Trichoderma harzianum]
Thermal stability: 50 °C (stable below 50°C, chit42) [Trichoderma harzianum]; 60 °C (stable below 60°C, chit33 and chit37) [Trichoderma harzianum]
Storage: 4°C, stable for at least one month [Trichoderma harzianum]
Purification: chit33 1.3fold to homogeneity, chit42 8fold to homogeneity, chit37 3.4fold to homogeneity [Trichoderma harzianum]

Yamagami, T.; Mine, Y.; Aso, Y.; Ishiguro M. Purification and characterization of two chitinase isoforms from the bulbs of gladiolus (Gladiolus gandavensis) (1997), Biosci. Biotechnol. Biochem., 61, 2140-2142.
Organisms: Gladiolus x gandavensis
Protein: variety topaz
Substrates and products: chitohexaose + H2O -> chitobiose + chitotriose (GBC-a; product: and chitotetraose); chitopentaose + H2O -> chitobiose + chitotriose (GBC-a); chitotetraose + H2O -> N-acetylglucosamine + chitobiose + chitotriose (scarcely hydrolyzed); glycol chitin + H2O -> N-acetylglucosamine + ?
Specific activity: 135.1 µmol/min/mg (GBC-b, glycol chitin); 159.7 µmol/min/mg (GBC-a, glycol chitin)
Source tissue: bulb
Subunits: x * 30000, SDS-PAGE, GBC-a and GBC-b
Molecular weight: 30000 Da (x * 30000, SDS-PAGE, GBC-a and GBC-b)
pH optimum: 5 (both isoenzymes, glycol chitin)
pH stability: 3-10 (both isoenzymes)
Thermal stability: 50 °C (stable below 50°C); 80 °C (complete inactivation, both isoenzymes)